Relations of Homo sapiens AMT in KEGG, through Pathway Commons
These relations were computed from reaction records, so a cited paper may support only one of the underlying steps.

AMT catalyses a step that follows the step catalysed by AOC1; DDO; GGH; GMPR; GMPR2; KYAT3; NIT2.
AMT catalyses a step that precedes the step catalysed by GARS1.